MNXR180729: acyl-CoA: diacylglycerol acyltransferase (18:0)

Reaction: octadecanoyl-CoA (MNXM1104352) + 1,2-Diacyl-sn-glycerol (1,2-di-(9Z)-octadecenoyl, 18:1(9Z)/18:1(9Z)) (MNXM145565) = CoA (MNXM727276) + Triacylglycerol (18:1(9Z)/18:1(9Z)/18:0) (MNXM730418)
Not balanced or not checked.

The same reaction in each source database:
- ModelSEED rxn34836 (acyl-CoA: diacylglycerol acyltransferase (18:0); R_ACOADAGAT1819Z1819Z180): octadecanoyl-CoA + 1,2-Diacyl-sn-glycerol (1,2-di-(9Z)-octadecenoyl, 18:1(9Z)/18:1(9Z)) = CoA + Triacylglycerol (18:1(9Z)/18:1(9Z)/18:0)
